MNXR120045: sn-2 palmitoyl-lipid 9-desaturase

Reaction: 2 a reduced ferredoxin [iron-sulfur] cluster + palmitoyl group + O2 = 2 an oxidized ferredoxin [iron-sulfur] cluster + a (9Z)-hexadecenoyl-containing glycerolipid + 2 H2O
Not balanced or not checked.
Compounds:
- a reduced ferredoxin [iron-sulfur] cluster (MNXM169; metacycM:Reduced-ferredoxins), Fe2S2*8, charge 1, SMILES [*][*][Fe+2]1([*][*])[S-2][Fe+3]([*][*])([*][*])[S-2]1
- palmitoyl group (MNXM67525; chebi:45021), C16H31O*, charge 0, SMILES [*]C(=O)CCCCCCCCCCCCCCC
- O2 (MNXM735438; chebi:15379), O2, charge 0, SMILES O=O
- an oxidized ferredoxin [iron-sulfur] cluster (MNXM178; metacycM:Oxidized-ferredoxins), Fe2S2*8, charge 2, SMILES [*][*][Fe+3]1([*][*])[S-2][Fe+3]([*][*])([*][*])[S-2]1
- a (9Z)-hexadecenoyl-containing glycerolipid (MNXM67519; chebi:88261), C16H29O*, charge 0, SMILES [*]C(=O)CCCCCCC/C=C\CCCCCC
- H2O (WATER; mnx:WATER), H2O, charge 0, SMILES [H]O[H]
EC numbers: 1.14.19.27 (sn-2 palmitoyl-lipid 9-desaturase)

The same reaction in each source database:
- MetaCyc RXN-16382: a [glycerolipid]-palmitate + 2 a reduced ferredoxin [iron-sulfur] cluster + dioxygen + 2 H+ => a [glycerolipid]-palmitoleate + 2 an oxidized ferredoxin [iron-sulfur] cluster + 2 H2O
